Candidate Homo sapiens genes, from OCR of the figure and alias matching: WDTC1, SCGB1D4

Caption: Metabolic pathway of 2,3-BDO from glycerol in K. oxytoca M1. The crossed double line is the pathway deleted in this study
Paper: High production of 2,3-butanediol from biodiesel-derived crude glycerol by metabolically engineered Klebsiella oxytoca M1. Sukhyeong Cho, et al. Biotechnol Biofuels. 2015;8:146. PMC4570460, F1
Pathway figure: Metabolic pathway of 2,3-BDO from glycerol in K
